Organism: Homo sapiens
Source: CellChatDB, pathway

Members (7):
- CORT, SST, SSTR1, SSTR2, SSTR3, SSTR4, SSTR5

Category: SOMATOSTATIN